Possible Homo sapiens genes, matched automatically to the figure's text: SLC16A7, SLC23A2, SLC2A3, SLC2A1, GRIN2C, PYCARD, GRIN3A, GRIN3B, GRIN2B, GRIN1, GRIN2D, GRIN2A

Caption: (a) During corticostriatal pathway activation glutamate is released into the synaptic cleft. Astrocytes take up glutamate, which stimulates lactate efflux and ascorbic acid release from these cells. Ascorbic acid enters neurons through SVCT2. Intracellular ascorbic acid inhibits glucose consumption via specific GLUT3 inhibition and stimulates lactate uptake in neurons. Synaptic activity produces reactive oxidant species (ROS) that oxidize ascorbic acid to dehydroascorbic acid (DHA). DHA is released from neurons and is taken up by astrocytes through glucose transporters. Astrocytes can reduce oxidized ascorbic acid because they express specific glutathione-dependent reductases. (b) SVCT2 constantly cycles to and from the plasma membrane. When astrocytes release ascorbic acid, the increase in extracellular ascorbic acid concentration induces a decrease in the rate of SVCT2 endocytosis, which in turn increases SVCT2 at the cell surface. In presymptomatic stages of HD-like disease in mice, a failure in ascorbic acid release from glial cells can be observed. In contrast, in symptomatic stages of HD-like disease in mice, a failure in SVCT2 translocation to the plasma membrane is observed. AMPAR, (2-amino-3-(3-hydroxy-5-methyl-isoxazol-4-yl)propanoic acid receptor; Asc, ascorbic acid; DHA, dehydroascorbic acid, oxidized ascorbic acid; EAAT, excitatory amino acid transporter; GLUT3, glucose transporter isoform 3; GSH, reduced gluthatione; GSSG, oxidized gluthatione; NMDAR, N-methyl-D-aspartate receptor; MCT, monocarboxylate transporter; ROS, reactive oxygen species; SVCT2, sodium-vitamin C transporter isoform 2.
Paper: A failure in energy metabolism and antioxidant uptake precede symptoms of Huntington’s disease in mice. Aníbal I. Acuña, et al. Nat Commun. 2013 Dec 13;4:2917. PMC3905737, Figure 10
Pathway figure: Failure in energy metabolism and antioxidant uptake precede symptoms of Huntington’s disease in mice
